Schematic diagram of the construction of metabolic reaction networks
Difference in the distribution pattern of substrate enzymes in the metabolic network of Escherichia coli, according to chaperonin requirement. Kazuhiro Takemoto, et al. BMC Syst Biol. 2011;5:98-98. PMC3146850, Figure 6

Schematic diagram of the construction of metabolic reaction networks. (A) A general representation of the metabolic pathway. Reactions are represented as enzymes (E1, E2, and E3) and corresponding genes (G1, G2, and G3). For example, E1:G1 means that the gene G1 encodes enzyme E1. M1, M2, and M3 correspond to metabolic compounds. C1, c2, and c3 indicate currency metabolites such as ATP and NADH. (B) The metabolic reaction network obtained from (A). (C) The metabolic reaction network is finally represented as an undirected network because of the shortest path analysis.

Possible Homo sapiens genes, matched automatically to the figure's text: C1QA, C1S, C1QB, C1R, C1QC, C2
